The mechanism model of pMGF505-9R regulates RIG-I-like receptor signaling pathway
African swine fever virus pMGF505-9R enhances RIG-I-like receptor signaling by promoting RING finger protein 125 autoubiquitination. Jinyu Zhao, et al. J Biol Chem. 2025 Oct;301(10). PMC12493198, F8

Schematic overview of the mechanism model of pMGF505-9R regulates RIG-I-like receptor signaling pathway. During viral infection, viral RNA is typically recognized by RIG-I, which subsequently activates MAVS and triggers a series of signaling reactions culminating in the production of type I interferon. To prevent an excessive response from this pathway, the negative regulatory factor RNF125 mediates K48 ubiquitination degradation of RIG-I, MDA5, and MAVS, thereby maintaining cellular homeostasis. However, ASFV pMGF505-9R can disrupt this process by promoting the autoubiquitination and subsequent degradation of RNF125, leading to increased stability of RIG-I, MDA5, and MAVS, ultimately enhancing the RLR innate immune signaling pathway. This schematic diagram was created using BioRender.com. ASFV, African swine fever virus; MAVS, mitochondrial antiviral signaling; MDA5, melanoma differentiation–associated protein 5; RIG-I, retinoic acid–inducible gene I; RLR, RIG-I-like receptor; RNF125, RING finger protein 125

Text mining of the figure suggests these Homo sapiens genes: MAVS, TRAF3, TBK1, RNF125, IRF3
